Phenmedipham: biotransformation pathway (enviPath, EAWAG-SOIL)

Under aerobic conditions, phenmedipham was moderately fast degraded, with a half-life between 5 and 135 days. The mineralisation was mostly moderate with around 25% AR. Phenmedipham degraded into two metabolites, MHPC and APMP, of which MHPC was a major metabolite. MHPC degraded relatively rapid further with a half-life between less than a day and 15 days. APMP degraded as well quickly further with a half-life between 20 to 40 days. Other formed minor metabolites were 3-[(methoxycarbonyl)amino]phenyl(3-hydroxyphenyl)carbamate, m-toluidine and m-aminophenol. The only known half-life of one of them (m-toluidine) indicates a very quick degradation, with a half-life shorter than a day.